Organism: Methylotenera mobilis JLW8
Source: RegPrecise 3
Regulator type: Transcription factor
Size: 2 genes in 1 operons
Method: comparative genomics reconstruction; positions are relative to the first gene's start codon

Regulated operons:
Operon Mmol_1449-pdxO2
  Site: ATCTGGCATG-(10)-CTGTACAGTT-(17)-AATTGTACAT at -115 (score 13.5)
  Mmol_1449: hypothetical protein
  pdxO2 (Mmol_1450): Pyridoxamine 5'-phosphate oxidase-related, FMN-binding

Regulon: PdxW2 regulon
Biological process: Pyridoxine/pyridoxal homeostasis
Regulator family: GntR/MocR
Regulator locus tag: Mmol_1448
Regulog: PdxW2 - Various betaproteobacteria
